Operon: pldA
Organism: Escherichia coli K-12 MG1655
Source: RegulonDB 14.5
Location: 4004862-4005731, forward strand
Promoter sequences: the transcription start is the capital letter

Genes in order:
1. pldA (b3821): outer membrane phospholipase A

Transcription units:
- pldA, from promoter pldAp (sigma70), start -48 from pldA, sequence ggtttctactttaggaagggataactaacggctatggagttaagtatgtaaaatagcccgCagaaaaatattcaccttatc; ends at a mapped terminator. Weak evidence, PMID 19383799, 6397464.
